hydrogen dehydrogenase (NADP+)
EC 1.12.1.3
Class: Oxidoreductases > Acting on hydrogen as donor > With NAD+ or NADP+ as acceptor
Systematic name: hydrogen:NADP+ oxidoreductase
Also called: NADP+-linked hydrogenase; NADP+-reducing hydrogenase; hydrogenase (ambiguous); hydrogenase I (ambiguous)

Reaction:
* H2 + NADP+ = H+ + NADPH

Reactions in KEGG:
* Hydrogen + NADP+ <=> NADPH + H+ (R07181)

Substrates:
* H2; NADP+

Products:
* H+; NADPH

Comment:
* The protein from the bacterium Desulfovibrio fructosovorans is an iron-sulfur protein that exclusively functions as a hydrogen dehydrogenase [1], while the enzyme from the archaeon Pyrococcus furiosus is a nickel, iron, iron-sulfur protein, that is part of a heterotetrameric complex where the alpha and delta subunits function as a hydrogenase while the beta and gamma subunits function as sulfur reductase (EC 1.12.98.4, sulfhydrogenase). Different from EC 1.12.1.5, hydrogen dehydrogenase [NAD(P)+].

Orthologs:
* NADP-reducing hydrogenase subunit HndD (hndD, K18332)
* NADP-reducing hydrogenase subunit HndA (hndA, K18330)
* sulfhydrogenase subunit alpha (hydA, K17993)
* sulfhydrogenase subunit delta (hydD, K17994)
* NADP-reducing hydrogenase subunit HndC (hndC, K18331)
* NADP-reducing hydrogenase subunit HndB (hndB, K17992)

History:
* EC 1.12.1.3 created 2002, modified 2013

References:
* de Luca G et al. The NADP-reducing hydrogenase of Desulfovibrio fructosovorans: evidence for a native complex with hydrogen-dependent methyl-viologen-reducing activity. Biochem Biophys Res Commun 248:591-6 (1998) PMID:9703971
* Bryant FO and Adams MW. Characterization of hydrogenase from the hyperthermophilic archaebacterium, Pyrococcus furiosus. J Biol Chem 264:5070-9 (1989) PMID:2538471
* Ma K et al. Hydrogenase of the hyperthermophile Pyrococcus furiosus is an elemental sulfur reductase or sulfhydrogenase: evidence for a sulfur-reducing hydrogenase ancestor. Proc Natl Acad Sci U S A 90:5341-4 (1993) PMID:8389482
* Ma K et al. Hydrogen production from pyruvate by enzymes purified from the hyperthermophilic archaeon, Pyrococcus furiosus: A key role for NADPH. FEMS Microbiol Lett 122:245-250 (1994)
* van Haaster DJ et al. Reinvestigation of the steady-state kinetics and physiological function of the soluble NiFe-hydrogenase I of Pyrococcus furiosus. J Bacteriol 190:1584-7 (2008) PMID:18156274
